Relations of Homo sapiens MYH1 in Comparative Toxicogenomics Database, through Pathway Commons
Gene-to-gene relations here were derived automatically, often by joining two papers through a shared chemical. They need not mean that one gene acts on the other.

MYH1 is affected by CGP 52608 [PMID 28238834]; benzo[a]pyrene [PMID 27901495]; benzo[a]pyrene diol epoxide I [PMID 24431215]; bisphenol A [PMID 31629898]; boric acid [PMID 25637568]; cadmium atom [PMID 35301059]; folic acid [PMID 21867686]; paracetamol [PMID 22230336]; phenol red [PMID 31629898]; progesterone [PMID 18070364]; pyrrolidine dithiocarbamate [PMID 24431215].
MYH1 is in a complex with RORA.